MetaCyc pathway class: Degradation/Utilization/Assimilation (part 2 of 3)

ModelSEED biochemistry holds 3660 reactions in this class.

Narrower classes: ; β-Alanine Degradation; γ-Resorcylate Degradation; (S)-Malate Degradation; 2,3-Butanediol Degradation; 2-Aminobenzoate Degradation; 2-Chloroacrylate-Degradation; 2-Methylcitrate Cycle; 2-Nitrobenzoate Degradation; 2-Nitrophenol Degradation; 2-Oxobutanoate Degradation; 3 Chlorotoluene Degradation; 3-Chlorobenzoate Degradation; 3-Chlorocatechol Degradation; 4-Aminobutanoate Degradation; 4-Nitrophenol Degradation; 4-Nitrotoluene Degradation; 4-Toluenesulfonate Degradation; Abscisic Acid Degradation; Acetaldehyde Biosynthesis; Acetone Degradation; Acid Resistance; Acrylonitrile Degradation; Adenosine Nucleotide Degradation; Alcohol Degradation; Aldehyde Degradation; Alkaloid Degradation; Alkene Degradation; Allantoin Degradation; Amine and Polyamine Degradation; Amino Acid Degradation; Ammonia Assimilation; Ammonia Oxidation; Anhydromuropeptide Recycling; Aromatic Compound Degradation; Assimilatory Sulfate Reduction; Atrazine Degradation; Autotrophic CO2 Fixation; Benzoate Degradation; Benzoyl-CoA Degradation; Bile Acid Degradation; C1 Compound Utilization and Assimilation; Caffeine Degradation; Camphor Degradation; Carbohydrate Degradation; Carbon Disulfide Degradation; Carbon Tetrachloride Degradation; Carboxylate Degradation; Carnitine Degradation; Carrageenan Degradation; Carveol Degradation; Catechol Degradation; Cellulose Degradation; Chitin Degradation; Chlorinated Compound Degradation; Chloroaromatic Compound Degradation; Chlorobenzene Degradation; Chlorobenzoate Degradation; Chlorocatechol Degradation; Chlorophyll a Degradation; Chlorotoluene Degradation; Cholesterol Degradation; Choline Degradation; CO2 Fixation; Cofactor, Prosthetic Group, Electron Carrier Degradation; Creatinine Degradation; Cyanogenic Glucoside Degradation; Cyclitol Degradation; Cytokinin Degradation; D-Amino Acid Degradation; D-arabinose Degradation; D-Galactarate Degradation; D-Galacturonate Degradation; D-Glucarate Degradation; D-Glucuronate Degradation; Degradation/Utilization/Assimilation-Other; Denitrification; Dichlorotoluene Degradation; Dimethylbenzene Degradation; Dimethylsulfide Degradation; Dimethylsulfoniopropanoate Degradation; Dinitrotoluene Degradation; Dissimilatory Sulfate Reduction; Entner-Duodoroff Pathways; Erythritol Degradation; Ethanol Degradation; Fatty Acid and Lipid Degradation; Fatty Acid Degradation; Fermentation to Acetate; Fermentation to Propanoate; Flavonoid Degradation; Fluorene Degradation; Formaldehyde Assimilation; Formaldehyde Oxidation; Galactose Degradation; Gallate Degradation; Gentisate Degradation; Gibberellin Degradation; Gibberellin Inactivation; Ginsenoside Degradation; Glucosinolate Activation; Glycan Degradation; Glycerol Degradation; Glycine Betaine Degradation; Glycine Degradation; Glycogen Degradation; Glycolate Degradation; Glycosaminoglycan Degradation; glyphosate degradation; Guanosine Nucleotide Degradation; Heme Degradation; Hormone Degradation; Hydrogen Sulfide Biosynthesis; hydroxy-L-proline Degradation; Indole-3-acetate Degradation; Inorganic Nutrient Metabolism; Iron Metabolism; L-alanine Degradation; L-arabinose Degradation; L-arginine Degradation; L-Ascorbate Degradation; L-asparagine Degradation; L-aspartate Biosynthesis; L-aspartate Degradation; L-cysteine Degradation; L-glutamate Biosynthesis; L-glutamate Degradation; L-glutamine Degradation; L-histidine Degradation; L-homocysteine Degradation; L-isoleucine Degradation; L-leucine Degradation; L-lysine Degradation; L-methionine Degradation; L-phenylalanine Degradation; L-proline Degradation; L-rhamnose Degradation; L-serine Degradation; L-threonine Degradation; L-tryptophan Degradation; L-tyrosine Degradation; L-valine Degradation; Lactaldehyde Degradation; Lactose Degradation; Limonene Degradation; Malonate Degradation; Mandelate Degradation; Manganese Oxidation; Melatonin Degradation; methane oxidation to methanol; Methanol Oxidation; Methylamine Degradation; Methylglyoxal Detoxification; Methylphosphonate Degradation; Methylthiopropanoate Degradation; N-acetylglucosamine degradation; N-Acetylneuraminate and N-Acetylmannosamine Degradation; Naphthalene Degradation; Nicotinate Degradation; Nicotine Degradation; Nitrate Reduction; Nitroaromatic Compound Degradation; Nitrobenzene Degradation; Nitrobenzoate Degradation; Nitrogen Compound Metabolism; Nitrogen Containing Glucoside Degradation; Nitrogen Containing Secondary Compound Degradation; Nitrogen fixation; Nitrophenol Degradation; Nitrotoluene Degradation; Nucleoside and Nucleotide Degradation; Other Amino Acid Degradation; Oxalate Degradation; Pectin Degradation; Pentose Phosphate Pathways; Phenol Degradation; Phenolic Compound Degradation; Phenylacetate Degradation; Phenylethylamine Degradation; Phenylpropanoid Derivative Degradation; Phosphorus Compound Metabolism; Phytate Degradation; Phytoalexin Degradation; Plant Hormone Degradation; Polymeric Compound Degradation; Polysaccharide Degradation; Propane Degradation; Propanoate Degradation; Protein Degradation; Proteinogenic Amino Acid Degradation; Protocatechuate Degradation; Purine Nucleotide Degradation; Putrescine Biosynthesis; Putrescine Degradation; Pyrimidine Deoxyribonucleoside Degradation; Pyrimidine Nucleobase Degradation; Pyrimidine Nucleotide Degradation; Pyrimidine Ribonucleoside Degradation; Pyruvate Fermentation to Acetate; pyruvate fermentation to lactate; Pyruvate Fermentation to Propanoate; Quinate Degradation; Reductive TCA Cycles; Rhamnogalacturonan Type I Degradation; Rubber Degradation; S-methyl-5'-thioadenosine Degradation; S-methyl-5-thio-α-D-ribose 1-phosphate degradation; s-Triazine Degredation; Salicylate Degradation; Secondary Metabolite Degradation; Selenium Metabolism; Seleno-Amino Acid Detoxification; Sesquiterpenoid Degradation; Shikimate Degradation; Spermine and Spermidine Degradation; Starch Degradation; Steroid Degradation; Succinate Degradation; Sucrose Degradation; Sugar Acid Degradation; Sugar Alcohol Degradation; Sugar Degradation; Sugar Derivative Degradation; Sulfide Oxidation; Sulfite Oxidation; Sulfoacetaldehyde Degradation; Sulfoaromatic Compound Degradation; Sulfolactate Degradation; Sulfoquinovose Degradation; Sulfur Compound Metabolism; Sulfur Disproportionation; Sulfur Oxidation; Sulfur Reduction; Taurine Degradation; Terpenoid Degradation; Tetrapyrrole Degradation; Tetrathionate Oxidation; Tetrathionate Reduction; Thiocyanate Degradation; Thiosulfate Disproportionation; Thiosulfate Oxidation; Thyroid Hormone Metabolism; Toluene Degradation; Trehalose Degradation; Uracil Degradation; Urate Degradation; Urea Degradation; UTP and CTP Dephosphorylation; Vanillin Degradation; Xylan Degradation; Xyloglucan Degradation; Xylose Degradation

- ectoine degradation (4 reactions)
- ellagic acid degradation to urolithins (8 reactions)
- Entner-Doudoroff pathway I (11 reactions)
- Entner-Doudoroff pathway II (non-phosphorylative) (14 reactions)
- Entner-Doudoroff pathway III (semi-phosphorylative) (12 reactions)
- Entner-Doudoroff shunt (2 reactions)
- erythritol degradation I (5 reactions)
- erythritol degradation II (3 reactions)
- ethanedisulfonate degradation (1 reactions)
- ethanol degradation I (2 reactions)
- ethanol degradation II (3 reactions)
- ethanol degradation III (4 reactions)
- ethanol degradation IV (3 reactions)
- ethanolamine utilization (5 reactions)
- ethene and chloroethene degradation (8 reactions)
- ethylbenzene degradation (anaerobic) (7 reactions)
- ethylene glycol degradation (2 reactions)
- extended VTC2 cycle (3 reactions)
- fatty acid α-oxidation I (16 reactions)
- fatty acid α-oxidation II (6 reactions)
- fatty acid α-oxidation III (9 reactions)
- fatty acid β-oxidation (peroxisome, yeast) (24 reactions)
- fatty acid β-oxidation I (7 reactions)
- fatty acid β-oxidation II (peroxisome) (17 reactions)
- fatty acid β-oxidation III (unsaturated, odd number) (1 reactions)
- fatty acid β-oxidation VI (peroxisome) (26 reactions)
- fatty acid beta-oxidation V (unsaturated, odd number, di-isomerase-dependent) (5 reactions)
- Fe(II) oxidation (11 reactions)
- ferulate degradation (3 reactions)
- fluorene degradation I (12 reactions)
- fluorene degradation II (3 reactions)
- formaldehyde assimilation I (serine pathway) (17 reactions)
- formaldehyde assimilation II (assimilatory RuMP Cycle) (10 reactions)
- formaldehyde assimilation III (dihydroxyacetone cycle) (13 reactions)
- formaldehyde oxidation I (9 reactions)
- formaldehyde oxidation II (glutathione-dependent) (5 reactions)
- formaldehyde oxidation III (mycothiol-dependent) (3 reactions)
- formaldehyde oxidation IV (thiol-independent) (1 reactions)
- formaldehyde oxidation V (bacillithiol-dependent) (3 reactions)
- formaldehyde oxidation VI (H4MPT pathway) (6 reactions)
- formaldehyde oxidation VII (THF pathway) (8 reactions)
- formate assimilation into 5,10-methylenetetrahydrofolate (6 reactions)
- formate oxidation to CO2 (1 reactions)
- fructan degradation (5 reactions)
- fructose degradation (2 reactions)
- fructoselysine and psicoselysine degradation (3 reactions)
- fucose degradation (4 reactions)
- furcatin degradation (1 reactions)
- GABA shunt (6 reactions)
- galactitol degradation (6 reactions)
- gallate degradation I (4 reactions)
- gallate degradation II (5 reactions)
- gallate degradation III (anaerobic) (11 reactions)
- gellan degradation (3 reactions)
- gentisate degradation I (3 reactions)
- gentisate degradation II (2 reactions)
- geraniol and nerol degradation (6 reactions)
- gibberellin inactivation I (2β-hydroxylation) (10 reactions)
- gibberellin inactivation II (methylation) (4 reactions)
- gibberellin inactivation III (epoxidation) (15 reactions)
- ginsenoside degradation I (6 reactions)
- ginsenoside degradation II (4 reactions)
- ginsenoside degradation III (2 reactions)
- glucose and glucose-1-phosphate degradation (12 reactions)
- glucose degradation (oxidative) (11 reactions)
- glucosinolate activation (8 reactions)
- glucuronoarabinoxylan degradation (1 reactions)
- glutaryl-CoA degradation (6 reactions)
- glutathione degradation (DUG pathway-yeast) (2 reactions)
- glutathione-mediated detoxification I (9 reactions)
- glycerol and glycerophosphodiester degradation (3 reactions)
- glycerol degradation I (2 reactions)
- glycerol degradation II (2 reactions)
- glycerol degradation III (2 reactions)
- glycerol degradation V (2 reactions)
- glycerol-3-phosphate to fumarate electron transfer (2 reactions)
- glycerophosphodiester degradation (2 reactions)
- glycine betaine biosynthesis I (Gram-negative bacteria) (2 reactions)
- glycine betaine degradation I (9 reactions)
- glycine betaine degradation II (mammalian) (6 reactions)
- glycine biosynthesis I (2 reactions)
- glycine biosynthesis II (4 reactions)
- glycine biosynthesis IV (1 reactions)
- glycine cleavage (4 reactions)
- glycine degradation (Stickland reaction) (3 reactions)
- glycocholate metabolism (bacteria) (7 reactions)
- glycogen degradation I (10 reactions)
- glycogen degradation II (9 reactions)
- glycogen degradation III (via anhydrofructose) (5 reactions)
- glycolate and glyoxylate degradation I (4 reactions)
- glycolate and glyoxylate degradation II (2 reactions)
- glycolate and glyoxylate degradation III (3 reactions)
- glycolysis I (from glucose 6-phosphate) (15 reactions)
- glycolysis II (from fructose 6-phosphate) (12 reactions)
- glycolysis III (from glucose) (14 reactions)
- glyoxylate assimilation (15 reactions)
- glyphosate degradation I (1 reactions)
- glyphosate degradation II (1 reactions)
- glyphosate degradation III (7 reactions)
- guaiacylglycerol-β-guaiacyl ether degradation (8 reactions)
- guanosine nucleotides degradation I (6 reactions)
- guanosine nucleotides degradation II (6 reactions)
- guanosine nucleotides degradation III (4 reactions)
- heme degradation I (9 reactions)
- heme degradation II (1 reactions)
- heme degradation III (2 reactions)
- heme degradation IV (1 reactions)
- heme degradation V (3 reactions)
- heme degradation VI (2 reactions)
- heme degradation VII (2 reactions)
- hemoglobin degradation (11 reactions)
- heparan sulfate degradation (4 reactions)
- heparin degradation (6 reactions)
- hexitol fermentation to lactate, formate, ethanol and acetate (21 reactions)
- histamine degradation (4 reactions)
- homogalacturonan degradation (1 reactions)
- homolactic fermentation (15 reactions)
- homotaurine degradation (4 reactions)
- hyaluronan degradation (3 reactions)
- hydrogen production III (2 reactions)
- hydrogen production VI (4 reactions)
- hydrogen production VIII (2 reactions)
- hydrogen sulfide biosynthesis I (2 reactions)
- hydrogen sulfide biosynthesis II (mammalian) (6 reactions)
- hypotaurine degradation (3 reactions)
- imidazole-lactate degradation (4 reactions)
- incomplete reductive TCA cycle (8 reactions)
- indole degradation to anthranil and anthranilate (4 reactions)
- indole glucosinolate activation (herbivore attack) (19 reactions)
- indole glucosinolate activation (intact plant cell) (17 reactions)
- indole-3-acetate biosynthesis V (bacteria and fungi) (1 reactions)
- indole-3-acetate biosynthesis VI (bacteria) (3 reactions)
- indole-3-acetate degradation (12 reactions)
- inosine 5'-phosphate degradation (4 reactions)
- iron reduction and absorption (4 reactions)
- isethionate degradation (2 reactions)
- isoprene degradation (6 reactions)
- isopropylamine degradation (15 reactions)
- itaconate degradation (4 reactions)
- juglone degradation (4 reactions)
- ketogluconate metabolism (13 reactions)
- kievitone detoxification (1 reactions)
- kojibiose degradation (3 reactions)
- L-alanine biosynthesis II (1 reactions)
- L-alanine degradation I (7 reactions)
- L-alanine degradation II (to D-lactate) (3 reactions)
- L-alanine degradation III (1 reactions)
- L-alanine degradation IV (1 reactions)
- L-alanine fermentation to propanoate and acetate (12 reactions)
- L-arabinan degradation (2 reactions)
- L-arabinose degradation I (5 reactions)
- L-arabinose degradation II (5 reactions)
- L-arabinose degradation III (16 reactions)
- L-arabinose degradation IV (16 reactions)
- L-arginine degradation (Stickland reaction) (20 reactions)
- L-arginine degradation I (arginase pathway) (3 reactions)
- L-arginine degradation II (AST pathway) (5 reactions)
- L-arginine degradation III (arginine decarboxylase/agmatinase pathway) (2 reactions)
- L-arginine degradation IV (arginine decarboxylase/agmatine deiminase pathway) (3 reactions)
- L-arginine degradation IX (arginine:pyruvate transaminase pathway) (4 reactions)
- L-arginine degradation V (arginine deiminase pathway) (4 reactions)
- L-arginine degradation VI (arginase 2 pathway) (6 reactions)
- L-arginine degradation VII (arginase 3 pathway) (1 reactions)
- L-arginine degradation VIII (arginine oxidase pathway) (4 reactions)
- L-arginine degradation X (arginine monooxygenase pathway) (3 reactions)
- L-arginine degradation XI (2 reactions)
- L-arginine degradation XII (4 reactions)
- L-ascorbate degradation I (bacterial, anaerobic) (4 reactions)
- L-ascorbate degradation II (bacterial, aerobic) (9 reactions)
- L-ascorbate degradation III (8 reactions)
- L-ascorbate degradation IV (5 reactions)
- L-ascorbate degradation V (6 reactions)
- L-asparagine degradation I (1 reactions)
- L-asparagine degradation II (3 reactions)
- L-asparagine degradation III (mammalian) (3 reactions)
- L-aspartate biosynthesis (1 reactions)
- L-aspartate degradation I (1 reactions)
- L-aspartate degradation II (2 reactions)
- L-carnitine degradation I (5 reactions)
- L-carnitine degradation II (5 reactions)
- L-carnitine degradation III (11 reactions)
- L-citrulline degradation (3 reactions)
- L-cysteine biosynthesis I (2 reactions)
- L-cysteine biosynthesis III (from L-homocysteine) (4 reactions)
- L-cysteine degradation I (3 reactions)
- L-cysteine degradation II (3 reactions)
- L-cysteine degradation III (3 reactions)
- L-dopa degradation (4 reactions)
- L-galactonate degradation (1 reactions)
- L-galactose degradation (1 reactions)
- L-glucose degradation (7 reactions)
- L-glutamate and L-glutamine biosynthesis (7 reactions)
- L-glutamate biosynthesis I (1 reactions)
- L-glutamate biosynthesis II (3 reactions)
- L-glutamate biosynthesis III (1 reactions)
- L-glutamate biosynthesis IV (1 reactions)
- L-glutamate biosynthesis V (1 reactions)
- L-glutamate degradation I (1 reactions)
- L-glutamate degradation II (2 reactions)
- L-glutamate degradation IV (5 reactions)
- L-glutamate degradation IX (via 4-aminobutanoate) (1 reactions)
- L-glutamate degradation V (via hydroxyglutarate) (12 reactions)
- L-glutamate degradation VI (to pyruvate) (4 reactions)
- L-glutamate degradation VII (to butanoate) (15 reactions)
- L-glutamate degradation VIII (to propanoate) (12 reactions)
- L-glutamate degradation X (3 reactions)
- L-glutamine biosynthesis I (1 reactions)
- L-glutamine degradation I (1 reactions)
- L-glutamine degradation II (1 reactions)
- L-gulonate degradation (1 reactions)
- L-histidine degradation I (4 reactions)
- L-histidine degradation II (5 reactions)
- L-histidine degradation III (9 reactions)
- L-histidine degradation IV (4 reactions)
- L-histidine degradation V (3 reactions)
- L-histidine degradation VI (10 reactions)
- L-idonate degradation (8 reactions)
- L-isoleucine biosynthesis I (from threonine) (7 reactions)
- L-isoleucine degradation I (6 reactions)
- L-isoleucine degradation II (3 reactions)
- L-lactaldehyde degradation (aerobic) (3 reactions)
- L-lactaldehyde degradation (anaerobic) (1 reactions)
- L-leucine degradation I (6 reactions)
- L-leucine degradation II (3 reactions)
- L-leucine degradation III (3 reactions)
- L-leucine degradation IV (Stickland reaction) (5 reactions)
- L-lysine degradation I (1 reactions)
- L-lysine degradation II (L-pipecolate pathway) (12 reactions)
- L-lysine degradation III (6 reactions)
- L-lysine degradation IV (5 reactions)
- L-lysine degradation IX (2 reactions)
- L-lysine degradation V (12 reactions)
- L-lysine degradation VI (3 reactions)
- L-lysine degradation VII (3 reactions)
- L-lysine degradation VIII (2 reactions)
- L-lysine degradation X (6 reactions)
- L-lysine degradation XI (mammalian) (7 reactions)
- L-lysine fermentation to acetate and butanoate (11 reactions)
- L-lyxonate degradation (4 reactions)
- L-lyxose degradation (4 reactions)
- L-malate degradation I (1 reactions)
- L-malate degradation II (1 reactions)
- L-methionine degradation I (to L-homocysteine) (3 reactions)
- L-methionine degradation II (3 reactions)
- L-methionine degradation III (3 reactions)
- L-methionine salvage from L-homocysteine (4 reactions)
- L-ornithine degradation II (Stickland reaction) (14 reactions)
- L-phenylalanine degradation I (aerobic) (5 reactions)
- L-phenylalanine degradation II (anaerobic) (4 reactions)
- L-phenylalanine degradation III (5 reactions)
- L-phenylalanine degradation IV (mammalian, via side chain) (12 reactions)
- L-phenylalanine degradation V (3 reactions)
- L-phenylalanine degradation VI (Stickland reaction) (6 reactions)
- L-pipecolate biosynthesis (4 reactions)
- L-proline degradation (3 reactions)
- L-rhamnose degradation I (6 reactions)
- L-rhamnose degradation II (10 reactions)
- L-rhamnose degradation III (9 reactions)
- L-serine biosynthesis I (3 reactions)
- L-serine degradation (3 reactions)
- L-sorbose degradation (4 reactions)
- L-threitol degradation (4 reactions)
- L-threonate degradation (4 reactions)
- L-threonine degradation I (6 reactions)
- L-threonine degradation II (2 reactions)
- L-threonine degradation III (to methylglyoxal) (3 reactions)
- L-threonine degradation IV (2 reactions)
- L-threonine degradation V (2 reactions)
- L-tryptophan degradation I (via anthranilate) (5 reactions)
- L-tryptophan degradation II (via pyruvate) (3 reactions)
- L-tryptophan degradation III (eukaryotic) (20 reactions)
- L-tryptophan degradation IV (via indole-3-lactate) (3 reactions)
- L-tryptophan degradation IX (17 reactions)
- L-tryptophan degradation to 2-amino-3-carboxymuconate semialdehyde (7 reactions)
- L-tryptophan degradation V (side chain pathway) (24 reactions)
- L-tryptophan degradation VI (via tryptamine) (3 reactions)
- L-tryptophan degradation VIII (to tryptophol) (4 reactions)
- L-tryptophan degradation X (mammalian, via tryptamine) (4 reactions)
- L-tryptophan degradation XI (mammalian, via kynurenine) (24 reactions)
- L-tryptophan degradation XII (Geobacillus) (18 reactions)
- L-tryptophan degradation XIII (Stickland reaction) (6 reactions)
- L-tyrosine biosynthesis IV (1 reactions)
- L-tyrosine degradation I (5 reactions)
- L-tyrosine degradation II (3 reactions)
- L-tyrosine degradation III (5 reactions)
- L-tyrosine degradation IV (to 4-methylphenol) (4 reactions)
- L-tyrosine degradation V (Stickland reaction) (6 reactions)
- L-valine degradation I (9 reactions)
- L-valine degradation II (3 reactions)
- lactose and galactose degradation I (5 reactions)
- lactose degradation II (5 reactions)
- lactose degradation III (2 reactions)
- laminaribiose degradation (2 reactions)
- limonene degradation I (D-limonene) (12 reactions)
- limonene degradation II (L-limonene) (11 reactions)
- limonene degradation III (to perillate) (5 reactions)
- linamarin degradation (2 reactions)
- linuron degradation (2 reactions)
- linustatin bioactivation (4 reactions)
- lotaustralin degradation (2 reactions)
- luteolin triglucuronide degradation (4 reactions)
- m-cresol degradation (5 reactions)
- m-xylene degradation (anaerobic) (4 reactions)
- malonate degradation I (biotin-independent) (4 reactions)
- malonate degradation II (biotin-dependent) (6 reactions)
- maltose degradation (2 reactions)
- mandelate degradation I (5 reactions)
- mandelate degradation to acetyl-CoA (22 reactions)
- manganese oxidation I (3 reactions)
- manganese oxidation II (2 reactions)
- mannitol biosynthesis (1 reactions)
- mannitol cycle (4 reactions)
- mannitol degradation I (1 reactions)
- mannitol degradation II (5 reactions)
- melamine degradation (3 reactions)
- melatonin degradation I (7 reactions)
- melatonin degradation II (4 reactions)
- melatonin degradation III (3 reactions)
- melibiose degradation (2 reactions)
- mercaptosuccinate degradation (2 reactions)
- meta cleavage pathway of aromatic compounds (15 reactions)
- methane oxidation to methanol I (3 reactions)
- methane oxidation to methanol II (9 reactions)
- methanesulfonate degradation (1 reactions)
- methanogenesis from dimethylsulfide (4 reactions)
- methanogenesis from methanol (4 reactions)
- methanogenesis from methylthiopropanoate (4 reactions)
- methanol and methylamine oxidation to formaldehyde (3 reactions)
- methanol oxidation to carbon dioxide (6 reactions)
- methanol oxidation to formaldehyde I (1 reactions)
- methanol oxidation to formaldehyde II (1 reactions)
- methanol oxidation to formaldehyde III (2 reactions)
- methanol oxidation to formaldehyde IV (2 reactions)
- methyl parathion degradation (1 reactions)
- methyl tert-butyl ether degradation (11 reactions)
- methylamine degradation I (2 reactions)
- methylamine degradation II (3 reactions)
- methylgallate degradation (6 reactions)
- methylglyoxal degradation I (9 reactions)
- methylglyoxal degradation II (1 reactions)
- methylglyoxal degradation III (2 reactions)
- methylglyoxal degradation IV (5 reactions)
- methylglyoxal degradation V (4 reactions)
- methylglyoxal degradation VI (4 reactions)
- methylglyoxal degradation VII (1 reactions)
- methylphosphonate degradation I (5 reactions)
- methylphosphonate degradation II (6 reactions)
- methylsalicylate degradation (3 reactions)
- methylthiopropanoate degradation I (cleavage) (4 reactions)
- methylthiopropanonate degradation II (demethylation) (2 reactions)
- mevalonate degradation (2 reactions)
- mitochondrial L-carnitine shuttle (5 reactions)
- muropeptide degradation (4 reactions)
- myo-, chiro- and scyllo-inositol degradation (12 reactions)
- myo-inositol degradation I (9 reactions)
- myo-inositol degradation II (6 reactions)
- N-acetyl-D-galactosamine degradation (4 reactions)
- N-acetylglucosamine degradation I (3 reactions)
- N-acetylglucosamine degradation II (4 reactions)
- N-acetylneuraminate and N-acetylmannosamine degradation I (4 reactions)
- N-acetylneuraminate and N-acetylmannosamine degradation II (1 reactions)
- N-cyclopropylmelamine degradation (3 reactions)
- N-methylpyrrolidone degradation (4 reactions)
- NADH to fumarate electron transfer (3 reactions)
- naphthalene degradation (aerobic) (6 reactions)
- naphthalene degradation (anaerobic) (4 reactions)
- naphthalene degradation to acetyl-CoA (14 reactions)
- neolinustatin bioactivation (3 reactions)
- nicotinate degradation I (7 reactions)
- nicotinate degradation II (5 reactions)
- nicotinate degradation III (10 reactions)
- nicotine degradation I (pyridine pathway) (20 reactions)
- nicotine degradation II (pyrrolidine pathway) (12 reactions)
- nicotine degradation III (VPP pathway) (11 reactions)
- nicotine degradation IV (22 reactions)
- nicotine degradation V (24 reactions)
- nitrate reduction I (denitrification) (10 reactions)
- nitrate reduction II (assimilatory) (3 reactions)
- nitrate reduction III (dissimilatory) (2 reactions)
- nitrate reduction IV (dissimilatory) (3 reactions)
- nitrate reduction IX (dissimilatory) (2 reactions)
- nitrate reduction V (assimilatory) (6 reactions)
- nitrate reduction VI (assimilatory) (4 reactions)
- nitrate reduction VII (denitrification) (10 reactions)
- nitrate reduction VIII (dissimilatory) (3 reactions)
- nitrate reduction VIIIb (dissimilatory) (5 reactions)
- nitrate reduction X (dissimilatory, periplasmic) (10 reactions)